EC 4.3.2.4: purine imidazole-ring cyclase

Reaction catalysed:
- DNA 4,6-diamino-5-formamidopyrimidine = DNA adenine + H2O
Comments:
- Also acts on 2,6-diamino-5-formamido-3,4-dihydro-4-oxopyrimidine residues.
- Brings about the reclosure of the imidazole rings of purine residues damaged by gamma-rays.
Class: Lyases (EC 4.-.-.-) > Carbon-nitrogen lyases (EC 4.3.-.-) > Lyases acting on amides, amidines, etc (EC 4.3.2.-)
